Scn3a (MGI:MGI:98249)
Organism: Mus musculus
Type: Gene Ontology causal activity model

Other statements:
- Scn3a (located in cytoplasm (part of cardiac muscle cell; part of ventricle cardiac muscle)) [direct assay: PMID 15746173]
- Scn3a (located in membrane) [direct assay: PMID 17537961]